Organism: Leifsonia xyli subsp. xyli (strain CTCB07)

Sub-pathway: glycine from L-serine
Step 1 of 1: Serine hydroxymethyltransferase, gene glyA (Lxx18640), UniProt Q6ADF0, EC 2.1.2.1
  (6R)-5,10-methylene-5,6,7,8-tetrahydrofolate + glycine + H2O = (6S)-5,6,7,8-tetrahydrofolate + L-serine [RHEA:15481]
  Cofactors: pyridoxal 5'-phosphate
  Location: Cytoplasm
  Function: Catalyzes the reversible interconversion of serine and glycine with tetrahydrofolate (THF) serving as the one-carbon carrier. This reaction serves as the major source of one-carbon groups required for the biosynthesis of purines, thymidylate, methionine, and other important biomolecules. Also exhibits THF-independent aldolase activity toward beta-hydroxyamino acids, producing glycine and aldehydes, via a retro-aldol mechanism.
  Evidence for the pathway: by sequence model

Pathway: glycine biosynthesis (amino-acid biosynthesis) in Leifsonia xyli subsp. xyli (strain CTCB07).
